HEXIM1 (HEXIM P-TEFb complex subunit 1)
Homo sapiens, CollecTRI2

Regulator class: candidate transcription cofactor
Content: signed links from curated resources and from text mining of abstracts (ExTRI2); counts in brackets are statements of an increase or a decrease

Activated targets (9):
- KDM5B (lysine demethylase 5B): ExTRI2; PMID 24844355
- SOCS3 (suppressor of cytokine signaling 3): ExTRI2; PMID 26859361
- SCNN1A (sodium channel epithelial 1 subunit alpha): ExTRI2 (2 up, 0 down); PMID 18801933
- TP53 (tumor protein p53): ExTRI2 (5 up, 0 down); PMID 24202322, 22948151, 26734838
- ATP1A1 (ATPase Na+/K+ transporting subunit alpha 1): ExTRI2; PMID 18801933
- EGLN3 (egl-9 family hypoxia inducible factor 3): ExTRI2; PMID 24015760
- HAND1 (heart and neural crest derivatives expressed 1): ExTRI2; PMID 15172687
- CDKN1A (cyclin dependent kinase inhibitor 1A): ExTRI2; PMID 22948151
- BBC3 (BCL2 binding component 3): ExTRI2; PMID 22948151

Repressed targets (13):
- AR (androgen receptor): ExTRI2 (0 up, 2 down); PMID 28213333, 24844355
- CCND1 (cyclin D1): ExTRI2, TRRUST (0 up, 3 down); PMID 18757415
- CCNT1 (cyclin T1): ExTRI2; PMID 21098020, 22588304
- CDK9 (cyclin dependent kinase 9): ExTRI2 (1 up, 3 down); PMID 21098020, 24917669, 22588304, 24205359, 17314519
- CIITA (class II major histocompatibility complex transactivator): ExTRI2; PMID 17088550
- ESR1 (estrogen receptor 1): ExTRI2 (0 up, 3 down); PMID 15940264, 21423213, 28213333
- HIF1A (hypoxia inducible factor 1 subunit alpha): ExTRI2 (0 up, 9 down); PMID 20453883, 24015760, 25301555, 22964639, 23585471
- MRPL11 (mitochondrial ribosomal protein L11): ExTRI2; PMID 31467394
- NOX4 (NADPH oxidase 4): ExTRI2; PMID 19931534
- NPY (neuropeptide Y): ExTRI2; PMID 37984341
- POMC (proopiomelanocortin): ExTRI2; PMID 37984341
- TAT (tyrosine aminotransferase): ExTRI2; PMID 17671421
- VEGFA (vascular endothelial growth factor A): ExTRI2, TRRUST (2 up, 8 down); PMID 20453883, 18309107, 25301555, 18079413, 24015760

Targets with no sign in the literature, given a positive sign by the database's default rules (15):
- ACOD1 (aconitate decarboxylase 1): ExTRI2; PMID 22609015
- BRD4 (bromodomain containing 4): ExTRI2; PMID 22609015
- COL1A1 (collagen type I alpha 1 chain): IntAct; PMID 23663783
- FGF9 (fibroblast growth factor 9): ExTRI2; PMID 18079413
- GATA4 (GATA binding protein 4): ExTRI2; PMID 23585471
- HNRNPH1 (heterogeneous nuclear ribonucleoprotein H1): IntAct; PMID 23663783
- LEP (leptin): ExTRI2; PMID 26859361
- MYL2 (myosin light chain 2): ExTRI2; PMID 15172687
- NPM1 (nucleophosmin 1): ExTRI2; PMID 26734838
- PPARA (peroxisome proliferator activated receptor alpha): ExTRI2; PMID 23585471
- PPARG (peroxisome proliferator activated receptor gamma): ExTRI2; PMID 26859361
- RN7SK (RNA component of 7SK nuclear ribonucleoprotein): ExTRI2; PMID 20675720, 16382153, 27852926, 19244621, 28431135, 20808803, 17395637
- TCF3 (transcription factor 3): ExTRI2; PMID 22609015
- TFF1 (trefoil factor 1): ExTRI2; PMID 18757415
- VIM (vimentin): IntAct; PMID 23663783
